15-Hydroxy-11 alpha,9 alpha-(epoxymethano)prosta-5,13-dienoic Acid
Rattus norvegicus, Comparative Toxicogenomics Database, MeSH D019796

15-Hydroxy-11 alpha,9 alpha-(epoxymethano)prosta-5,13-dienoic Acid results in increased phosphorylation of protein:
- Ppp1r12a (PMID 29660437)

Interactions in context:
- 15-Hydroxy-11 alpha,9 alpha-(epoxymethano)prosta-5,13-dienoic Acid inhibits the reaction [notoginsenoside R1 inhibits the reaction [[Oxygen co-treated with [Oxygen deficiency co-treated with Glucose deficiency]] results in decreased expression of ATP5F1D protein]] (PMID 25305180)
- [Deamino Arginine Vasopressin binds to and results in increased activity of AVPR2 protein] which results in decreased activity of 15-Hydroxy-11 alpha,9 alpha-(epoxymethano)prosta-5,13-dienoic Acid (PMID 1399968)
- 15-Hydroxy-11 alpha,9 alpha-(epoxymethano)prosta-5,13-dienoic Acid inhibits the reaction [notoginsenoside R1 inhibits the reaction [[Oxygen co-treated with [Oxygen deficiency co-treated with Glucose deficiency]] results in decreased expression of BCL2 protein]] (PMID 25305180)
- 15-Hydroxy-11 alpha,9 alpha-(epoxymethano)prosta-5,13-dienoic Acid inhibits the reaction [notoginsenoside R1 inhibits the reaction [[Oxygen co-treated with [Oxygen deficiency co-treated with Glucose deficiency]] results in increased cleavage of CASP3 protein]] (PMID 25305180)
- 15-Hydroxy-11 alpha,9 alpha-(epoxymethano)prosta-5,13-dienoic Acid inhibits the reaction [notoginsenoside R1 inhibits the reaction [[Oxygen co-treated with [Oxygen deficiency co-treated with Glucose deficiency]] results in increased phosphorylation of PPP1R12A protein]] (PMID 25305180)
- Glycodeoxycholic Acid inhibits the reaction [15-Hydroxy-11 alpha,9 alpha-(epoxymethano)prosta-5,13-dienoic Acid results in increased phosphorylation of PPP1R12A protein] (PMID 29660437)
- Guanosine 5'-O-(3-Thiotriphosphate) inhibits the reaction [15-Hydroxy-11 alpha,9 alpha-(epoxymethano)prosta-5,13-dienoic Acid results in increased phosphorylation of PPP1R12A protein] (PMID 29660437)
- [SQ 29548 binds to and results in decreased activity of TBXA2R protein] which results in decreased susceptibility to 15-Hydroxy-11 alpha,9 alpha-(epoxymethano)prosta-5,13-dienoic Acid (PMID 15834289)

Effects on cell and tissue processes:
- 15-Hydroxy-11 alpha,9 alpha-(epoxymethano)prosta-5,13-dienoic Acid results in decreased cell population proliferation, in Jejunum, Epithelial Cells (PMID 6436837)
- 15-Hydroxy-11 alpha,9 alpha-(epoxymethano)prosta-5,13-dienoic Acid results in decreased cell population proliferation, in Colon (PMID 6436837)
- [Flunarizine results in decreased monoatomic ion transport] inhibits the reaction [15-Hydroxy-11 alpha,9 alpha-(epoxymethano)prosta-5,13-dienoic Acid results in increased vasoconstriction], in Blood Vessels (PMID 2790215)
- [Nifedipine results in decreased monoatomic ion transport] inhibits the reaction [15-Hydroxy-11 alpha,9 alpha-(epoxymethano)prosta-5,13-dienoic Acid results in increased vasoconstriction], in Blood Vessels (PMID 2790215)
- 15-Hydroxy-11 alpha,9 alpha-(epoxymethano)prosta-5,13-dienoic Acid results in increased muscle contraction, in Aorta (PMID 28138957)
- [1H-(1,2,4)oxadiazolo(4,3-a)quinoxalin-1-one co-treated with Raloxifene Hydrochloride] inhibits the reaction [15-Hydroxy-11 alpha,9 alpha-(epoxymethano)prosta-5,13-dienoic Acid results in increased muscle contraction], in Aorta (PMID 28138957)
- 1H-(1,2,4)oxadiazolo(4,3-a)quinoxalin-1-one inhibits the reaction [Nitroprusside inhibits the reaction [15-Hydroxy-11 alpha,9 alpha-(epoxymethano)prosta-5,13-dienoic Acid results in increased muscle contraction]], in Aorta (PMID 28138957)
- 1H-(1,2,4)oxadiazolo(4,3-a)quinoxalin-1-one inhibits the reaction [Raloxifene Hydrochloride inhibits the reaction [15-Hydroxy-11 alpha,9 alpha-(epoxymethano)prosta-5,13-dienoic Acid results in increased muscle contraction]], in Aorta (PMID 28138957)
- Arginine inhibits the reaction [NG-Nitroarginine Methyl Ester inhibits the reaction [Raloxifene Hydrochloride inhibits the reaction [15-Hydroxy-11 alpha,9 alpha-(epoxymethano)prosta-5,13-dienoic Acid results in increased muscle contraction]]], in Aorta (PMID 28138957)
- Arginine inhibits the reaction [pimagedine inhibits the reaction [Raloxifene Hydrochloride inhibits the reaction [15-Hydroxy-11 alpha,9 alpha-(epoxymethano)prosta-5,13-dienoic Acid results in increased muscle contraction]]], in Aorta (PMID 28138957)
- Cycloheximide inhibits the reaction [Lipopolysaccharides inhibits the reaction [15-Hydroxy-11 alpha,9 alpha-(epoxymethano)prosta-5,13-dienoic Acid results in increased muscle contraction]], in Aorta (PMID 28138957)
- Cycloheximide inhibits the reaction [Raloxifene Hydrochloride inhibits the reaction [15-Hydroxy-11 alpha,9 alpha-(epoxymethano)prosta-5,13-dienoic Acid results in increased muscle contraction]], in Aorta (PMID 28138957)
- Dactinomycin inhibits the reaction [Lipopolysaccharides inhibits the reaction [15-Hydroxy-11 alpha,9 alpha-(epoxymethano)prosta-5,13-dienoic Acid results in increased muscle contraction]], in Aorta (PMID 28138957)
- Dactinomycin inhibits the reaction [Raloxifene Hydrochloride inhibits the reaction [15-Hydroxy-11 alpha,9 alpha-(epoxymethano)prosta-5,13-dienoic Acid results in increased muscle contraction]], in Aorta (PMID 28138957)
- [Estradiol co-treated with Tamoxifen] inhibits the reaction [15-Hydroxy-11 alpha,9 alpha-(epoxymethano)prosta-5,13-dienoic Acid results in increased muscle contraction], in Aorta (PMID 28138957)
- Fulvestrant inhibits the reaction [Raloxifene Hydrochloride inhibits the reaction [15-Hydroxy-11 alpha,9 alpha-(epoxymethano)prosta-5,13-dienoic Acid results in increased muscle contraction]], in Aorta (PMID 28138957)
- Lipopolysaccharides inhibits the reaction [15-Hydroxy-11 alpha,9 alpha-(epoxymethano)prosta-5,13-dienoic Acid results in increased muscle contraction], in Aorta (PMID 28138957)
- [NG-Nitroarginine Methyl Ester co-treated with Raloxifene Hydrochloride] inhibits the reaction [15-Hydroxy-11 alpha,9 alpha-(epoxymethano)prosta-5,13-dienoic Acid results in increased muscle contraction], in Aorta (PMID 28138957)
- NG-Nitroarginine Methyl Ester inhibits the reaction [Lipopolysaccharides inhibits the reaction [15-Hydroxy-11 alpha,9 alpha-(epoxymethano)prosta-5,13-dienoic Acid results in increased muscle contraction]], in Aorta (PMID 28138957)
- NG-Nitroarginine Methyl Ester inhibits the reaction [Raloxifene Hydrochloride inhibits the reaction [15-Hydroxy-11 alpha,9 alpha-(epoxymethano)prosta-5,13-dienoic Acid results in increased muscle contraction]], in Aorta (PMID 28138957)
- Nitroprusside inhibits the reaction [15-Hydroxy-11 alpha,9 alpha-(epoxymethano)prosta-5,13-dienoic Acid results in increased muscle contraction], in Aorta (PMID 28138957)
- pimagedine inhibits the reaction [Raloxifene Hydrochloride inhibits the reaction [15-Hydroxy-11 alpha,9 alpha-(epoxymethano)prosta-5,13-dienoic Acid results in increased muscle contraction]], in Aorta (PMID 28138957)
- pyrrolidine dithiocarbamic acid inhibits the reaction [Lipopolysaccharides inhibits the reaction [15-Hydroxy-11 alpha,9 alpha-(epoxymethano)prosta-5,13-dienoic Acid results in increased muscle contraction]], in Aorta (PMID 28138957)
- pyrrolidine dithiocarbamic acid inhibits the reaction [Raloxifene Hydrochloride inhibits the reaction [15-Hydroxy-11 alpha,9 alpha-(epoxymethano)prosta-5,13-dienoic Acid results in increased muscle contraction]], in Aorta (PMID 28138957)
- Raloxifene Hydrochloride inhibits the reaction [15-Hydroxy-11 alpha,9 alpha-(epoxymethano)prosta-5,13-dienoic Acid results in increased muscle contraction], in Aorta (PMID 28138957)
- 15-Hydroxy-11 alpha,9 alpha-(epoxymethano)prosta-5,13-dienoic Acid inhibits the reaction [notoginsenoside R1 inhibits the reaction [[Oxygen co-treated with [Oxygen deficiency co-treated with Glucose deficiency]] results in increased positive regulation of apoptotic process]], in Myocytes, Cardiac, Cell Line (PMID 25305180)
- 15-Hydroxy-11 alpha,9 alpha-(epoxymethano)prosta-5,13-dienoic Acid inhibits the reaction [notoginsenoside R1 inhibits the reaction [[Oxygen co-treated with [Oxygen deficiency co-treated with Glucose deficiency]] results in decreased positive regulation of mitochondrion organization]], in Myocytes, Cardiac, Cell Line (PMID 25305180)
- 15-Hydroxy-11 alpha,9 alpha-(epoxymethano)prosta-5,13-dienoic Acid inhibits the reaction [notoginsenoside R1 inhibits the reaction [[Oxygen co-treated with [Oxygen deficiency co-treated with Glucose deficiency]] results in decreased regulation of actin cytoskeleton organization]], in Myocytes, Cardiac, Cell Line (PMID 25305180)
- 15-Hydroxy-11 alpha,9 alpha-(epoxymethano)prosta-5,13-dienoic Acid results in decreased vasoconstriction, in Uterus, Arterioles (PMID 35642938)
- 15-Hydroxy-11 alpha,9 alpha-(epoxymethano)prosta-5,13-dienoic Acid results in increased vasoconstriction, in Lung (PMID 10746533)
- 15-Hydroxy-11 alpha,9 alpha-(epoxymethano)prosta-5,13-dienoic Acid results in increased vasoconstriction, in Blood Vessels (PMID 2790215)
- 15-Hydroxy-11 alpha,9 alpha-(epoxymethano)prosta-5,13-dienoic Acid results in increased vasoconstriction, in Lung, Blood Vessels (PMID 1399968, 8864526)
- 15-Hydroxy-11 alpha,9 alpha-(epoxymethano)prosta-5,13-dienoic Acid results in increased vasoconstriction, in Coronary Vessels (PMID 19535675, 7586449, 8694307)
- 15-Hydroxy-11 alpha,9 alpha-(epoxymethano)prosta-5,13-dienoic Acid results in increased vasoconstriction, in Hindlimb, Blood Vessels (PMID 11327630)
- 15-Hydroxy-11 alpha,9 alpha-(epoxymethano)prosta-5,13-dienoic Acid results in increased vasoconstriction, in Pulmonary Artery (PMID 29990562)
- 15-Hydroxy-11 alpha,9 alpha-(epoxymethano)prosta-5,13-dienoic Acid results in increased vasoconstriction, in Aorta, Thoracic (PMID 15281511)
- 15-Hydroxy-11 alpha,9 alpha-(epoxymethano)prosta-5,13-dienoic Acid results in increased vasoconstriction, in Aorta (PMID 9218180)
- 15-Hydroxy-11 alpha,9 alpha-(epoxymethano)prosta-5,13-dienoic Acid results in increased vasoconstriction, in Thoracic Arteries (PMID 30244120)
- Bupivacaine inhibits the reaction [15-Hydroxy-11 alpha,9 alpha-(epoxymethano)prosta-5,13-dienoic Acid results in increased vasoconstriction], in Aorta, Thoracic (PMID 15281511)
- CAT protein affects the reaction [Iron-Dextran Complex affects the reaction [15-Hydroxy-11 alpha,9 alpha-(epoxymethano)prosta-5,13-dienoic Acid results in increased vasoconstriction]], in Pulmonary Artery (PMID 29990562)
- [Deamino Arginine Vasopressin binds to and results in increased activity of AVPR2 protein] inhibits the reaction [15-Hydroxy-11 alpha,9 alpha-(epoxymethano)prosta-5,13-dienoic Acid results in increased vasoconstriction], in Lung, Blood Vessels (PMID 1399968)
- Dimethyl Sulfoxide affects the reaction [Iron-Dextran Complex affects the reaction [15-Hydroxy-11 alpha,9 alpha-(epoxymethano)prosta-5,13-dienoic Acid results in increased vasoconstriction]], in Pulmonary Artery (PMID 29990562)
- Irbesartan inhibits the reaction [15-Hydroxy-11 alpha,9 alpha-(epoxymethano)prosta-5,13-dienoic Acid results in increased vasoconstriction], in Hindlimb, Blood Vessels (PMID 11327630)
- Iron-Dextran Complex affects the reaction [15-Hydroxy-11 alpha,9 alpha-(epoxymethano)prosta-5,13-dienoic Acid results in increased vasoconstriction], in Pulmonary Artery (PMID 29990562)
- Isoflurane inhibits the reaction [Staurosporine inhibits the reaction [15-Hydroxy-11 alpha,9 alpha-(epoxymethano)prosta-5,13-dienoic Acid results in increased vasoconstriction]], in Coronary Vessels (PMID 8694307)
- Losartan affects the reaction [Iron-Dextran Complex affects the reaction [15-Hydroxy-11 alpha,9 alpha-(epoxymethano)prosta-5,13-dienoic Acid results in increased vasoconstriction]], in Pulmonary Artery (PMID 29990562)
- Losartan inhibits the reaction [15-Hydroxy-11 alpha,9 alpha-(epoxymethano)prosta-5,13-dienoic Acid results in increased vasoconstriction], in Pulmonary Artery (PMID 29990562)
- ridogrel inhibits the reaction [15-Hydroxy-11 alpha,9 alpha-(epoxymethano)prosta-5,13-dienoic Acid results in increased vasoconstriction], in Blood Vessels (PMID 2790215)
- Ropivacaine inhibits the reaction [15-Hydroxy-11 alpha,9 alpha-(epoxymethano)prosta-5,13-dienoic Acid results in increased vasoconstriction], in Lung (PMID 10746533)
- Staurosporine inhibits the reaction [15-Hydroxy-11 alpha,9 alpha-(epoxymethano)prosta-5,13-dienoic Acid results in increased vasoconstriction], in Coronary Vessels (PMID 8694307)
- sulotroban inhibits the reaction [15-Hydroxy-11 alpha,9 alpha-(epoxymethano)prosta-5,13-dienoic Acid results in increased vasoconstriction], in Blood Vessels (PMID 2790215)
- tempol affects the reaction [Iron-Dextran Complex affects the reaction [15-Hydroxy-11 alpha,9 alpha-(epoxymethano)prosta-5,13-dienoic Acid results in increased vasoconstriction]], in Pulmonary Artery (PMID 29990562)
- titanium dioxide promotes the reaction [15-Hydroxy-11 alpha,9 alpha-(epoxymethano)prosta-5,13-dienoic Acid results in decreased vasoconstriction], in Uterus, Arterioles (PMID 35642938)
- [15-Hydroxy-11 alpha,9 alpha-(epoxymethano)prosta-5,13-dienoic Acid co-treated with sarafotoxins s6] results in increased vasodilation, in Lung, Blood Vessels (PMID 8864526)
- 15-Hydroxy-11 alpha,9 alpha-(epoxymethano)prosta-5,13-dienoic Acid results in decreased vasodilation, in Aorta (PMID 25576686)
- diphenyleneiodonium inhibits the reaction [Nitroglycerin inhibits the reaction [15-Hydroxy-11 alpha,9 alpha-(epoxymethano)prosta-5,13-dienoic Acid results in decreased vasodilation]], in Aorta (PMID 25576686)
- Nitroglycerin inhibits the reaction [15-Hydroxy-11 alpha,9 alpha-(epoxymethano)prosta-5,13-dienoic Acid results in decreased vasodilation], in Aorta (PMID 25576686)
